Relations of Homo sapiens GPER1 in Comparative Toxicogenomics Database, through Pathway Commons
This database curates links between chemicals and genes. Its gene-to-gene pairs are inferred by rule, often only because both genes are linked to the same chemical, so the cited papers may not show a direct effect.

GPER1 changes the state of AKT1 [PMID 30590302]; CAPN1 [PMID 24440569]; CASP3 [PMID 20153348]; CCNE1 [PMID 23624423]; EGFR [PMID 31468104]; ELK1 [PMID 22453024]; JUN [PMID 20153348]; MAPK1 [PMID 20875696, 22552965, 25616260, 31468104, 37372083]; MAPK3 [PMID 22552965, 25616260, 31468104, 37372083]; MMP2 [PMID 31468104]; PTK2 [PMID 32325111]; SRC [PMID 31468104, 32325111]; STAT3 [PMID 28466560].
GPER1 controls expression of ATF3 [PMID 19153601]; ATG5 [PMID 20153348]; AVP [PMID 26200092]; BHLHE40 [PMID 19153601]; CCN1 [PMID 19153601]; CCN2 [PMID 19153601, 22552965, 25616260]; CEBPD [PMID 19153601]; CFTR [PMID 20153348]; CYP1A1 [PMID 32670863]; DDIT3 [PMID 19153601]; DDIT4 [PMID 19153601]; DUSP1 [PMID 19153601]; DUSP4 [PMID 19153601]; DUSP5 [PMID 19153601]; EDN1 [PMID 19153601]; EDN2 [PMID 19153601]; EGR1 [PMID 19153601, 22552965]; ERRFI1 [PMID 19153601]; ESR1 [PMID 25969534]; ESRRA [PMID 20211987]; FOS [PMID 15090535, 19153601, 20875696, 22552965, 25616260]; FOSB [PMID 19153601]; IER2 [PMID 19153601]; IL6 [PMID 28466560]; ITPRIP [PMID 19153601].
GPER1 controls expression of JUN [PMID 19153601]; MIR21 [PMID 25969534]; MT1A [PMID 19153601]; MT1F [PMID 19153601]; MT1G [PMID 19153601]; MT1X [PMID 19153601]; MT2A [PMID 19153601]; MYC [PMID 22453024]; NFKBIA [PMID 19153601]; NR4A2 [PMID 19153601]; PPP1R15A [PMID 19153601]; PTGER4 [PMID 19153601]; RASD1 [PMID 19153601]; RGS16 [PMID 19153601]; RND1 [PMID 19153601]; TNF [PMID 19153601]; TNFAIP3 [PMID 19153601]; TUFT1 [PMID 19153601]; WDR5 [PMID 33022573]; ZFP36 [PMID 19153601].
GPER1 has its expression controlled by EGF; TGFA.
GPER1 has its state changed by ADIPOQ [PMID 17088055, 19081562, 21300668, 25616260, 28858478, 29790728]; AKR1C3 [PMID 17088055, 19010312, 20036328, 21300668, 25616260, 28858478 and 1 more]; BMP15 [PMID 17088055, 21300668, 22366471, 25616260, 28858478, 29790728]; BMP2 [PMID 17088055, 21300668, 23313114, 25616260, 28858478, 29790728]; CGA [PMID 17088055, 19501113, 20378682, 21300668, 22451503, 25616260 and 2 more]; CGB3 [PMID 8263139, 17088055, 18191855, 19368227, 20130263, 21300668 and 6 more]; CGB5 [PMID 8263139, 17088055, 18191855, 19368227, 20130263, 21300668 and 6 more]; CGB8 [PMID 8263139, 17088055, 18191855, 19368227, 20130263, 21300668 and 6 more]; COMT [PMID 15288375, 17088055, 21300668, 25616260, 28858478, 29790728]; CYP19A1 [PMID 9435150, 16024248, 16030167, 16054388, 16569475, 17088055 and 8 more]; CYP1A1 [PMID 17088055, 21300668, 25616260, 28858478, 29790728, 31374317]; CYP1A2 [PMID 12814970, 17088055]; CYP1B1 [PMID 15479032, 17088055]; CYP2B6 [PMID 23249762, 25629761, 29790728]; CYP2C19 [PMID 9714305, 17088055, 21300668, 25616260, 28858478, 29790728]; ESR1 [PMID 16061840, 17088055, 21300668, 25616260, 28858478, 29790728]; ESRRA [PMID 17088055, 20351196, 21300668, 25616260, 28858478, 29790728]; FGF8 [PMID 17088055, 21300668, 25616260, 28858478, 29790728]; FGF9 [PMID 17088055, 21300668, 22798350, 25616260, 28858478, 29790728]; FSHB [PMID 8263139, 17028438, 17088055, 18535249, 19081562, 19501113 and 16 more]; GDF9 [PMID 17088055, 21300668, 22366471, 25616260, 28858478, 29790728]; HSD17B1 [PMID 16054388, 17088055, 18855374, 21300668, 25616260, 28858478 and 1 more]; HSD17B12 [PMID 16166196, 17088055, 17280614, 17641292, 21300668, 25616260 and 2 more]; HSD17B2 [PMID 16054388, 17088055, 21300668, 25616260, 28858478, 29790728]; HSD17B4 [PMID 16054388, 17088055, 21300668, 25616260, 28858478, 29790728].
GPER1 has its state changed by HSD17B7 [PMID 16054388, 17088055, 21300668, 25616260, 28858478, 29790728]; IGF1 [PMID 17088055, 17656051, 19081562, 21239528, 21300668, 21315524 and 6 more]; IGF2 [PMID 17088055, 21300668, 24055520, 25616260, 28858478, 29790728]; LHB [PMID 8263139, 17088055, 19394185, 21300668, 23433069, 25616260 and 2 more]; NAMPT [PMID 17088055, 21300668, 23315983, 25616260, 28858478, 29790728]; PRL [PMID 2943108, 12650681, 17088055, 21300668, 25616260, 28858478 and 1 more]; SLC22A6 [PMID 17088055, 21244849]; SLCO1B1 [PMID 20176623, 29790728]; SLCO1B3 [PMID 20176623, 29790728]; SLCO2B1 [PMID 20176623, 29790728]; SULT1E1 [PMID 17088055, 21300668, 25616260, 28858478, 29790728]; TGFB1 [PMID 17088055, 18635743, 21300668, 25616260, 28858478, 29790728]; TNF [PMID 16030167, 17088055, 21300668, 25616260, 28858478, 29790728].
GPER1 is affected by (S)-naringenin [PMID 30153467, 36235125]; 1,1-Bis(4-hydroxyphenyl)ethane; 17alpha-ethynylestradiol [PMID 29783106]; 17beta-estradiol [PMID 17121429, 19153601, 21185374, 21984484, 26253279, 27153368 and 11 more]; 2,2',4,4'-Tetrabromodiphenyl ether [PMID 23146750, 29790728]; 2,2',4,5'-Tetrabromodiphenyl ether [PMID 29790728]; 2,2-(2-Chlorophenyl-4'-chlorophenyl)-1,1-dichloroethene; 2,3,7,8-tetrachlorodibenzodioxine [PMID 20106945, 21296121, 21632981]; 2,3-dimethoxynaphthalene-1,4-dione [PMID 17547211]; 2,4-dibromophenyl 2,4,6-tribromophenyl ether [PMID 29790728]; 2-(2-amino-3-methoxyphenyl)chromen-4-one [PMID 19749156]; 4,4'-sulfonyldiphenol [PMID 34831106]; 4-nonylphenol [PMID 29783106]; 4-tert-octylphenol [PMID 29783106]; 5-aza-2'-deoxycytidine [PMID 23300844]; Arsenic Trioxide [PMID 17547211, 19128835]; Bisphenol B [PMID 32387340]; Butylparaben [PMID 17121429, 26253279]; DDT; FR900359 [PMID 37372083]; Mercury [PMID 17547211]; N-[2-(4-bromocinnamylamino)ethyl]isoquinoline-5-sulfonamide [PMID 37372083]; N-nitrosodimethylamine [PMID 17547211]; Nonylphenol; Resveratrol [PMID 19167446].
GPER1 is affected by Rosiglitazone [PMID 25572481]; S-(1,2-dichlorovinyl)-L-cysteine [PMID 33725128]; Tetrachlorobisphenol A [PMID 33582643, 36190352]; afimoxifene [PMID 19153601]; aflatoxin B1 [PMID 27153756]; all-trans-retinoic acid [PMID 23724009]; aristolochic acid A [PMID 33212167]; arsenite(3-) [PMID 31646340]; atrazine [PMID 25616260, 26955487]; benzo[a]pyrene [PMID 27901495]; bisphenol A [PMID 22707478, 23274518, 24189132, 24495410, 25181051, 25878060 and 16 more]; bisphenol F [PMID 30195206, 34831106]; cadmium atom [PMID 17547211, 31468104, 31646340]; cadmium dichloride [PMID 17547211]; chlordecone; chromium atom [PMID 17547211]; cisplatin [PMID 23300844]; copper(II) sulfate [PMID 19549813]; coumestrol [PMID 19167446]; curcumin [PMID 17198877]; cyanazine [PMID 26955487]; cyclosporin A [PMID 20106945, 25562108, 27989131]; cytarabine [PMID 21198554]; daidzein [PMID 32963737]; dehydroepiandrosterone [PMID 25969534].
GPER1 is affected by diethylstilbestrol [PMID 29783106]; fulvestrant [PMID 25969534, 27880919, 28882636, 30195206, 31646340]; gefitinib [PMID 36190352]; genistein [PMID 32963737]; hydroquinone O-beta-D-glucopyranoside [PMID 29360751]; iron dichloride [PMID 35984750]; iron molecular entity [PMID 28483490]; methylparaben [PMID 17121429, 26253279]; nickel atom [PMID 25583101]; nickel dichloride [PMID 17547211]; nickel sulfate [PMID 22714537]; paracetamol [PMID 21420995, 26690555, 29067470, 36167911]; perfluorononanoic acid [PMID 32588087]; phenobarbital [PMID 19159669]; potassium dichromate [PMID 17547211]; propylparaben [PMID 26253279]; puerarin [PMID 27796870]; quercetin [PMID 15309432, 32530119, 36982678]; silicon dioxide [PMID 25895662, 34973136]; simazine [PMID 26955487]; sirolimus [PMID 27796870]; sodium arsenite [PMID 22714537, 34032870, 37682722]; sulforaphane [PMID 31838189]; sunitinib [PMID 31533062]; tamoxifen [PMID 19549922, 30153467, 32530119].
GPER1 is affected by temozolomide [PMID 31758290]; tert-butyl hydroperoxide [PMID 15336504]; tyrphostin AG 1478 [PMID 19749156]; urethane [PMID 28818685]; valproic acid [PMID 29154799]; wortmannin [PMID 36190352]; zearalenone [PMID 28965971].
GPER1 is in a complex with EGFR.